EC 1.14.14.14, aromatase (SABIO-RK enzyme)
Class: Oxidoreductases > Acting on paired donors with incorporation of molecular oxygen > With reduced flavin or flavoprotein as one donor, and incorporation of one atom of oxygen

Reactions measured:
- 3 H+ + 3 NADPH + 3 O2 + Androst-4-ene-3,17-dione <-> 4 H2O + 3 NADP+ + Formate + Estrone
- Androst-4-ene-3,17-dione + CYP19A1 <-> Enzyme-ligand complex